Identification of Key Regulatory Pathways of Basidiocarp Formation in Pleurotus spp. Using Modeling, Simulation and System Biology Studies
Identification of Key Regulatory Pathways of Basidiocarp Formation in Pleurotus spp. Using Modeling, Simulation and System Biology Studies. Anupam Barh, et al. J Fungi (Basel). 2022 Oct;8(10):1073. PMC9604897, F7

Module style view of fruiting mechanism pathway network node with physical simulation and catalysis.
